Organism: Homo sapiens
Source: UniProt family, subfamily

Members (6):
1. CMA1, GZMA, GZMB, GZMH, GZMK, GZMM

Category: Granzyme